Thermodynamics of the reactions of glutamate dehydrogenase (EC 1.4.1.2), NIST TECRDB

L-glutamate(aq) + NAD(aq) + H2O(l) = 2-oxoglutarate(aq) + NADH(aq) + ammonia(aq)
  Kaplan N.O.; Ciotti M.M.; Stolzenbach F.E.; J. Biol. Chem.; 221 833 (1956). Method: spectrophotometry. Buffer: phosphate (0.05 mol dm-3).
  - K' 2.43E-06, T 303.15 K, pH 7.6, rating C
L-glutamate(aq) + NAD(aq) + H2O(l) = 2-oxoglutarate(aq) + NADH(aq) + ammonia(aq)
  von Euler H.; Adler E.; G|nther G.; Das N.B.; Hoppe-Seyler's Z. Physiol. Chem.; 254 61 (1938). Method: spectrophotometry. Buffer: phosphate.
  - K' 3.9E-11, T 298.15 K, pH 6.05, rating C
  - K' 1.3E-09, T 298.15 K, pH 7.01, rating C
  - K' 7.6E-09, T 298.15 K, pH 7.26, rating C
  - K' 1.5E-08, T 298.15 K, pH 7.43, rating C
  - K' 7.7E-09, T 298.15 K, pH 7.57, rating C
  - K' 3.6E-08, T 298.15 K, pH 8.01, rating C
  - K' 7E-08, T 298.15 K, pH 8.05, rating C
  - K' 1.7E-08, T 298.15 K, pH 7.45, rating C
  - K' 1.1E-08, T 298.15 K, pH 7.66, rating C
  - K' 7.9E-09, T 298.15 K, pH 7.4, rating C
  - K' 2E-08, T 298.15 K, pH 7.6, rating C
  - K' 1.3E-09, T 298.15 K, pH 6.63, rating C
  - K' 2.4E-08, T 298.15 K, pH 7.82, rating C
  - K' 9.4E-09, T 298.15 K, pH 7.39, rating C
  - K' 6.5E-09, T 298.15 K, pH 7.36, rating C
L-glutamate(aq) + NAD(aq) + H2O(l) = 2-oxoglutarate(aq) + NADH(aq) + ammonia(aq)
  Engel P.C.; Dalziel K.; Biochem. J.; 105 691 (1967). Method: spectrophotometry. Buffer: phosphate.
  - K' 4.22E-07, T 300.15 K, pH 6.83, I 0.0245 M, rating A
  - K' 5.81E-07, T 300.15 K, pH 6.82, I 0.0445 M, rating A
  - K' 6.37E-07, T 300.15 K, pH 6.9, I 0.055 M, rating A
  - K' 5.62E-07, T 300.15 K, pH 6.9, I 0.055 M, rating A
  - K' 8.64E-07, T 300.15 K, pH 7.07, I 0.055 M, rating A
  - K' 7.04E-07, T 300.15 K, pH 6.92, I 0.067 M, rating A
  - K' 7.13E-07, T 300.15 K, pH 6.92, I 0.067 M, rating A
  - K' 6.31E-07, T 300.15 K, pH 6.89, I 0.067 M, rating A
  - K' 8.66E-07, T 300.15 K, pH 6.98, I 0.089 M, rating A
  - K' 8.8E-07, T 300.15 K, pH 6.93, I 0.089 M, rating A
  - K' 7.79E-07, T 300.15 K, pH 6.95, I 0.089 M, rating A
  - K' 7.51E-07, T 300.15 K, pH 6.9, I 0.101 M, rating A
  - K' 9.86E-07, T 300.15 K, pH 6.97, I 0.111 M, rating A
  - K' 1.01E-06, T 300.15 K, pH 6.98, I 0.111 M, rating A
  - K' 9.13E-07, T 300.15 K, pH 6.96, I 0.111 M, rating A
  - K' 1.08E-06, T 300.15 K, pH 6.98, I 0.135 M, rating A
  - K' 1.04E-06, T 300.15 K, pH 6.95, I 0.135 M, rating A
  - K' 1.3E-06, T 300.15 K, pH 6.95, I 0.233 M, rating A
  - K' 1.24E-06, T 300.15 K, pH 6.9, I 0.233 M, rating A
  - K' 1.39E-06, T 300.15 K, pH 6.99, I 0.233 M, rating A
  - K' 1.52E-06, T 300.15 K, pH 6.9, I 0.471 M, rating A
  - K' 1.49E-06, T 300.15 K, pH 6.9, I 0.471 M, rating A
  - K' 1.51E-06, T 300.15 K, pH 6.9, I 0.471 M, rating A
  - K' 1.12E-06, T 300.15 K, pH 6.79, I 0.471 M, rating A
  - K' 1.84E-06, T 300.15 K, pH 6.99, I 0.471 M, rating A
  - K' 1.83E-06, T 300.15 K, pH 6.99, I 0.471 M, rating A
  - K' 1.56E-06, T 303.15 K, pH 6.89, I 0.709 M, rating A
  - K' 1.4E-06, T 298.1 K, pH 7, I 0.47 M, rating A
  - K' 1.8E-06, T 300.1 K, pH 7, I 0.47 M, rating A
  - K' 2.8E-06, T 305.1 K, pH 7, I 0.47 M, rating A
  - K' 4.3E-06, T 309.8 K, pH 7, I 0.47 M, rating A
  - K' 4.14E-07, T 300.15 K, pH 6.93, I 0.0245 M, rating A
  - K' 5.3E-06, T 311.1 K, pH 7, I 0.47 M, rating A
  - K' 5.73E-07, T 300.15 K, pH 6.94, I 0.0445 M, rating A
  - K' 6.79E-07, T 300.15 K, pH 6.94, I 0.067 M, rating A
  - K' 1.16E-06, T 300.15 K, pH 7.06, I 0.101 M, rating A
  - K' 1.05E-06, T 300.15 K, pH 6.97, I 0.135 M, rating A
  - K' 2.78E-06, T 300.15 K, pH 7.17, I 0.471 M, rating A
  - K' 2.18E-06, T 303.15 K, pH 7.02, I 0.709 M, rating A
L-glutamate(aq) + NAD(aq) + H2O(l) = 2-oxoglutarate(aq) + NADH(aq) + ammonia(aq)
  Ansari H.; Price N.C.; Stevens L.; Biochem. Soc. Trans.; 13 362 (1985). Buffer: sodium phosphate (0.1 mol dm-3).
  - K' 4.8E-07, T 311.15 K, pH 7.6, rating D
  - K' 8E-08, T 311.15 K, pH 7.6, rating D
  - K' 3.1E-06, T 311.15 K, pH 7.6, rating D
L-glutamate(aq) + NAD(aq) + H2O(l) = 2-oxoglutarate(aq) + NADH(aq) + ammonia(aq)
  Strecker H.J.; Arch. Biochem. Biophys.; 46 128 (1953). Method: spectrophotometry. Buffer: Tris (0.045 mol dm-3) and pyrophosphate (0.045 mol dm-3).
  - K' 1.09E-06, T 303.65 K, pH 6.74, rating B
  - K' 1.06E-06, T 303.65 K, pH 7.08, rating B
  - K' 4.17E-06, T 303.65 K, pH 7.38, rating B
  - K' 4.08E-06, T 303.65 K, pH 7.55, rating B
  - K' 2.3E-06, T 303.65 K, pH 7.69, rating B
  - K' 6.44E-06, T 303.65 K, pH 7.89, rating B
  - K' 1.88E-05, T 303.65 K, pH 8.27, rating B
  - K' 9.67E-05, T 303.65 K, pH 8.32, rating B
  - K' 9.95E-06, T 303.65 K, pH 7.6, rating B
  - K' 3.47E-07, T 303.65 K, pH 6.37, rating B
  - K' 7.2E-05, T 303.65 K, pH 8.17, rating B
  - K' 6.21E-05, T 303.65 K, pH 8.25, rating B
  - K' 1.47E-06, T 303.65 K, pH 7.02, rating B
L-glutamate(aq) + AP-NAD(aq) + H2O(l) = 2-oxoglutarate(aq) + AP-NADH(aq) + ammonia(aq)
  Kaplan N.O.; Ciotti M.M.; Stolzenbach F.E.; J. Biol. Chem.; 221 833 (1956). Method: spectrophotometry. Buffer: phosphate (0.05 mol dm-3).
  - K' 0.0022, T 303.15 K, pH 7.6, rating C